Cell membrane System Xc- (SLC7A11/SLC3A2) facilitates the exchange of extracellular cystine for intracellular glutamate
Ammonium metabolism rewiring in the prostate cancer microenvironment: Mechanisms and clinical prospects. Zihao Ye, et al. Front Oncol. 2025;15(NA). PMC12571628, F5

The cell membrane System Xc- (SLC7A11/SLC3A2) facilitates the exchange of extracellular cystine for intracellular glutamate. Cystine is subsequently converted to cysteine, a key component in the synthesis of GSH. GSH is vital as it supplies the reducing power for GPX4 to convert PUFAs-OOH into PUFAs-OH, thereby curbing lipid reactive oxygen species (lipid ROS) accumulation and preventing ferroptosis. However, the compound erastin inhibits System Xc-, diminishing cystine uptake and consequently reducing GSH levels. This undermines GPX4’s function, allowing lipid ROS to build up and triggering ferroptosis. Additionally, stress-related signaling pathways play a role. Activating transcription factor 4 (ATF4) is upregulated under stress, leading to the induction of C/EBP homologous protein (CHOP), which in turn activates extracellular signal-regulated kinase (ERK), promoting ferroptosis. Activating transcription factor 6 (ATF6), whose inhibition can be mediated by Ceapin-A7, influences the activity of phospholipase A2 group IVA (PLA2G4A), which can contribute to lipid peroxidation and the onset of ferroptosis. In essence, disruptions in cystine-glutamate transport, antioxidant defenses, and activation of specific signaling cascades all converge to initiate ferroptosis, characterized by iron-dependent lipid peroxidation. Erastin, ferroptosis activator; GPX4, glutathione peroxidase 4; PUFA, polyunsaturated fatty acid; ATF, activating transcription factor, C/EBP, CCAAT/enhancer-binding protein; ERK, extracellular signal-regulated kinase; PLA2G4A, phospholipase A2 group IVA

Candidate Homo sapiens genes, from OCR of the figure and alias matching: SLC7A11, SLC3A2, ATF4, GPX4, ELF2, ATF6, PLA2G4A
